Possible Homo sapiens genes, matched automatically to the figure's text: LRP5, LRP6, APC, CTNNB1

Caption: (a) In the absence of Wnt signal, β-catenin forms a complex with Axin and APC. Axin acts as a scaffold for the protein kinases GSK3 and CK1α. After phosphorylation by GSK3 and CK1α, β-catenin is degraded by ubiquitination involving interactions with β-TrCP. In the absence of β-catenin, TCF acts as a repressor of Wnt target genes by forming a complex with Groucho, which interacts with histone deacetylases that are thought to make DNA refractive to transcriptional activation.(b) When Wnt ligand binds to its receptors Frizzled and LDL receptor related protein 5 or 6, the Frizzled and Lrp receptors recruit Dishevelled (Dsh) and Axin to the membrane, and the destruction complex is disassembled. As a result, the degradation of β-catenin is inhibited and β-catenin accumulates in the cytoplasm and nucleus. Accumulated β-catenin interferes with the interaction between TCF and Groucho and coverts TCF from transcription repressor to activator.
Paper: Wnt Signaling and Skeletal Development. Fei Liu, et al. Cell Signal. ;20(6):999-1009. PMC2413267, F1
Pathway figure: Wnt Signaling and Skeletal Development
